Ortholog: growth differentiation factor 10
KEGG ortholog K22674
Symbol: GDF10, BMP3B

Pathways
Cytokine-cytokine receptor interaction (map04060)

Functional classification
KEGG Orthology (KO) > Brite Hierarchies > Protein families: signaling and cellular processes > Cytokines and neuropeptides
Cytokines and neuropeptides > Cytokines > Transforming growth factors (RSTK binding)

Genes in model organisms
Homo sapiens (human): GDF10
Mus musculus (house mouse): Gdf10
Rattus norvegicus (rat): Gdf10
Danio rerio (zebrafish): gdf10a

References
Hino J et al. cDNA cloning and genomic structure of human bone morphogenetic protein-3B (BMP-3b). Biochem Biophys Res Commun 223:304-10 (1996) PMID:8670277
